MNXR169514: N-terminal methionine N(alpha)-acetyltransferase NatB

Reaction: N-terminal L-methionyl-L-glutamyl-[protein] + acetyl-CoA = N-terminal N(alpha)-acetyl-L-methionyl-L-glutamyl-[protein] + CoA
Not balanced or not checked.
Compounds:
- N-terminal L-methionyl-L-glutamyl-[protein] (MNXM1090514; rheaG:12696)
- acetyl-CoA (MNXM1104266; chebi:57288), C23H34N7O17P3S, charge -4, SMILES CC(=O)SCCNC(=O)CCNC(=O)[C@H](O)C(C)(C)COP(=O)([O-])OP(=O)([O-])OC[C@H]1O[C@@H](N2C=NC3=C2N=CN=C3N)[C@H](O)[C@@H]1OP(=O)([O-])[O-]
- N-terminal N(alpha)-acetyl-L-methionyl-L-glutamyl-[protein] (MNXM1090515; rheaG:12697)
- CoA (MNXM727276; chebi:57287), C21H32N7O16P3S, charge -4, SMILES CC(C)(COP(=O)([O-])OP(=O)([O-])OC[C@H]1O[C@@H](N2C=NC3=C2N=CN=C3N)[C@H](O)[C@@H]1OP(=O)([O-])[O-])[C@@H](O)C(=O)NCCC(=O)NCCS
EC numbers: 2.3.1.254 (N-terminal methionine N(alpha)-acetyltransferase NatB)

The same reaction in each source database:
- Rhea 50488: N-terminal L-methionyl-L-glutamyl-[protein] + acetyl-CoA = N-terminal N(alpha)-acetyl-L-methionyl-L-glutamyl-[protein] + CoA + H(+)
